quinone
Mus musculus, Comparative Toxicogenomics Database, MeSH C004532

Quinone results in increased expression of mRNA:
- Alkbh5, Ythdf1, Ythdf2 (PMID 36306860)
- Bmi1, Gata3, Hoxb4 (PMID 28986286)
- Cyp1a1 (PMID 26558468)
- Mt1 (PMID 14998373)

Quinone results in increased expression of protein:
- Cat, Nox1, Nqo1, Sod1, Sod2 (PMID 25437431)
- Hmox1 (PMID 23290930)

Quinone results in decreased expression of mRNA:
- Fto, Igf2bp1, Igf2bp3, Mettl3, Ythdc2 (PMID 36306860)
- Ogg1 (PMID 26456483)

Quinone analog results in increased expression of protein modified form:
- Casp3, H2ax, Trp53 (PMID 33961949)

Quinone results in decreased activity of protein:
- Casp1 (PMID 9118901)
- Top2a (PMID 31340051)

Quinone results in increased phosphorylation of protein:
- H2ax (PMID 31340051)
- Src (PMID 23290930)

Quinone analog results in increased expression of protein:
- Cdkn1a (PMID 33961949)

Interactions in context:
- AHR protein affects the reaction [quinone results in increased expression of CYP1A1 mRNA] (PMID 26558468)
- Acetylcysteine inhibits the reaction [quinone analog results in increased expression of CASP3 protein modified form] (PMID 33961949)
- pifithrin promotes the reaction [quinone analog results in increased expression of CASP3 protein modified form] (PMID 33961949)
- [quinone results in increased abundance of Reactive Oxygen Species] which results in decreased activity of CASP3 protein (PMID 15337166)
- TRP53 inhibits the reaction [quinone analog results in increased expression of CASP3 protein modified form] (PMID 33961949)
- Acetylcysteine inhibits the reaction [quinone analog results in increased expression of CDKN1A protein] (PMID 33961949)
- pifithrin inhibits the reaction [quinone analog results in increased expression of CDKN1A protein] (PMID 33961949)
- TRP53 promotes the reaction [quinone analog results in increased expression of CDKN1A protein] (PMID 33961949)
- quinone promotes the reaction [[CSF2 protein co-treated with Lipopolysaccharides] results in increased abundance of Nitric Oxide] (PMID 7884313)
- Acetylcysteine inhibits the reaction [quinone analog results in increased expression of H2AX protein modified form] (PMID 33961949)
- pifithrin promotes the reaction [quinone analog results in increased expression of H2AX protein modified form] (PMID 33961949)
- TRP53 inhibits the reaction [quinone analog results in increased expression of H2AX protein modified form] (PMID 33961949)
- 2-(4-morpholinyl)-8-phenyl-4H-1-benzopyran-4-one inhibits the reaction [quinone results in increased expression of HMOX1 protein] (PMID 23290930)
- AG 1879 inhibits the reaction [quinone results in increased expression of HMOX1 protein] (PMID 23290930)
- Wortmannin inhibits the reaction [quinone results in increased expression of HMOX1 protein] (PMID 23290930)
- [IFNG protein co-treated with Lipopolysaccharides co-treated with quinone] results in increased abundance of Nitric Oxide (PMID 7884313)
- quinone inhibits the reaction [Amino Acids, Peptides, and Proteins results in increased expression of IFNG protein] (PMID 3137358)
- quinone results in increased expression of and affects the localization of and results in increased activity of NFE2L2 protein (PMID 25437431)
- [quinone results in increased expression of NOX1 protein] which results in increased abundance of Reactive Oxygen Species (PMID 25437431)
- Acetylcysteine inhibits the reaction [quinone results in increased degradation of PKM protein] (PMID 25437431)
- quinone results in increased degradation of and results in decreased expression of PKM protein (PMID 25437431)
- Reactive Oxygen Species affects the reaction [quinone results in increased degradation of PKM protein] (PMID 25437431)
- quinone inhibits the reaction [Lipopolysaccharides results in increased expression of TNF protein] (PMID 21235518)
- Acetylcysteine inhibits the reaction [quinone analog results in increased expression of TRP53 protein] (PMID 33961949)
- Acetylcysteine inhibits the reaction [quinone analog results in increased expression of TRP53 protein modified form] (PMID 33961949)
- quinone analog results in increased expression of and affects the localization of TRP53 protein (PMID 33961949)

Effects on cell and tissue processes:
- quinone results in increased apoptotic process, in Spermatocytes, Cell Line, Transformed (PMID 36306860)
- quinone results in decreased cellular metabolic process, in Spermatocytes, Cell Line, Transformed (PMID 36306860)
- quinone results in increased cellular response to DNA damage stimulus, in Fetus, Liver, Cell Line (PMID 26456483)
- quinone results in increased cellular response to topoisomerase inhibitor, in Liver, Cells, Cultured (PMID 31340051)
- quinone results in decreased common myeloid progenitor cell proliferation, in Bone Marrow, Myeloid Progenitor Cells, Cells, Cultured (PMID 28986286)
- quinone results in increased detection of oxidative stress, in Spermatocytes, Cell Line, Transformed (PMID 36306860)
- pifithrin promotes the reaction [quinone analog results in increased negative regulation of cell population proliferation], in Microglia, Cell Line, Transformed (PMID 33961949)
- quinone analog results in increased negative regulation of cell population proliferation, in Microglia, Cell Line, Transformed (PMID 33961949)
- TRP53 inhibits the reaction [quinone analog results in increased negative regulation of cell population proliferation], in Microglia, Cell Line, Transformed (PMID 33961949)
- quinone analog results in increased negative regulation of G2/M transition of mitotic cell cycle, in Microglia, Cell Line, Transformed (PMID 33961949)
- quinone analog results in increased positive regulation of apoptotic process, in Microglia, Cell Line, Transformed (PMID 33961949)
- quinone results in increased positive regulation of lymphocyte proliferation, in Lymph Nodes (PMID 33301901)
- quinone analog results in increased positive regulation of protein localization to nucleus, in Microglia, Cell Line, Transformed (PMID 33961949)
- [quinone analog results in increased positive regulation of protein localization to nucleus] which affects the localization of TRP53 protein, in Microglia, Cell Line, Transformed (PMID 33961949)
- Acetylcysteine inhibits the reaction [quinone results in increased positive regulation of reactive oxygen species biosynthetic process], in Yolk Sac, Hematopoietic Stem Cells (PMID 25437431)
- quinone analog results in increased positive regulation of reactive oxygen species biosynthetic process, in Microglia, Cell Line, Transformed (PMID 33961949)
- quinone results in increased positive regulation of reactive oxygen species biosynthetic process, in Yolk Sac, Hematopoietic Stem Cells (PMID 25437431)
- quinone analog results in increased positive regulation of response to DNA damage stimulus, in Microglia, Cell Line, Transformed (PMID 33961949)
- [quinone analog results in increased positive regulation of response to DNA damage stimulus] which results in increased expression of H2AX protein modified form, in Microglia, Cell Line, Transformed (PMID 33961949)
- quinone results in increased reactive oxygen species biosynthetic process, in Fetus, Liver, Cell Line (PMID 26456483)
- quinone affects regulation of DNA topoisomerase (ATP-hydrolyzing) activity, in Liver, Cells, Cultured (PMID 31340051)
